Regulon: GutR regulon
Organism: Bacillus subtilis subsp. subtilis str. 168
Source: RegPrecise 3
Regulator type: Transcription factor
Regulation mode: activator
Size: 3 genes in 2 operons
Method: comparative genomics reconstruction; positions are relative to the first gene's start codon
Biological process: Sorbitol utilization
Effector: Sorbitol
Regulator family: GutR
Regulator locus tag: BSU06140
Regulog: GutR - Bacillales

Regulated operons:
- gutR. Site: ATAAAAGGACAGCGGCACTGTACTTTTAT at -88 (score 7.3). Genes: gutR (BSU06140): Transcriptional regulator of the sorbitol operon.
- gutB-gutA. Site: ATAAAAGTACAGTGCCGCTGTCCTTTTAT at -142 (score 7.3). Genes: gutB (BSU06150): Sorbitol dehydrogenase (EC 1.1.1.14); gutA (BSU06160): Glucitol/sorbitol-specific transport protein.
